Caption: De novo spermidine biosynthesis in F. tularensis A.I SCHU S4 contributes to adenine salvage and fitness but not methionine recycling. SCHU S4 enzymes involved in methionine metabolism for adenine recycling include S-adenosylmethionine synthetase MetK (EC 2.5.1.6, FTT_0149c), S-adenosylmethionine decarboxylase SpeD (EC 4.1.1.50, FTT_0430), spermidine synthase SpeE (EC 2.5.1.16, FTT_0431), and methylthioadenosine (MTA) nucleosidase MtnN (EC 3.2.2.9, FTT_0397). Enzymes absent in the F. tularensis genome for subsequent methionine salvage include MTA phosphorylase MtnP (EC 2.4.2.28, pseudogene FTT_0608) and 5-methylthio-D-ribose (MTR) kinase MtnK (EC 2.7.1.100). Newer and revised annotations for SCHU S4 indicate that FTT_0608 is a pseudogene, so the associated pathways that are shown in KEGG for this enzyme have not been updated. An enzyme synthesizing guanine from guanosine is absent or inhibited in SCHU S4, as was shown in Fig. 8F, and see Fig. 1A for SCHU S4 enzymes involved in arginine catabolism in the de novo polyamine biosynthesis pathway. Other enzymes shown include nucleoside diphosphate kinase Ndk (EC 2.7.4.6, FTT_0373c), adenylate kinase Adk (EC 2.7.4.3, FTT_1161), ribonucleoside-diphosphate reductase NrdA (EC 1.17.4.1, FTT_0534c), adenine phosphoribosyltransferase Apt (EC 2.4.2.7, FTT_0078), purine nucleoside phosphorylase DeoD (EC 2.4.2.1, FTT_0766), adenine deaminase Add (EC 3.5.4.2, FTT_0939c), hypoxanthine phosphoribosyltransferase Hpt (EC 2.4.2.8, FTT_0205), IMP dehydrogenase GuaB (EC 1.1.1.205, FTT_1317c), GMP synthase GuaA (EC 6.3.5.2, FTT_1019c), guanylate kinase Gmk (EC 2.7.4.8, FTT_1470c), dGTPase Dgt (EC 3.1.5.1, FTT_0720c), (p)ppGpp synthase/GTP diphosphokinase/guanosine-3′,5′-bis(diphosphate) 3′-diphosphatase SpoT (EC 3.1.7.2/EC 2.7.6.5, FTT_0808), GTP pyrophosphokinase RelA (EC 2.7.6.5, FTT_1508c), and exopolyphosphatase Ppx (EC 3.6.1.11/EC 3.6.1.40, FTT_1444c). Enzymes shown with red text denote the absence of the gene encoding this protein in the SCHU S4 genome, and red arrows with a dashed line and “X” indicate the absence of these reactions. Orange arrows with a dashed or solid line and adjacent “?” signify that DeoD substrate specificity for guanine-based compounds and activity requires further study
Paper: Spermidine biosynthesis by hypervirulent Francisella tularensis promotes fitness and salvages adenine. Yinshi Yue, et al. J Bacteriol. 2026 May;208(5). PMC13192272, F9
Pathway figure: De novo spermidine biosynthesis in F
